Curated chemical-gene interactions, Comparative Toxicogenomics Database
Organism: Rattus norvegicus

The compound results in increased expression of protein:
- Hmox1 (PMID 30266311)

Effects on cell and tissue processes:
- the compound inhibits the reaction [Patulin results in increased glutathione biosynthetic process], in Kidney, Epithelial Cells, Cell Line (PMID 30266311)
- the compound results in increased glutathione biosynthetic process, in Kidney, Epithelial Cells, Cell Line (PMID 30266311)
- the compound inhibits the reaction [Antimycin A results in increased reactive oxygen species biosynthetic process], in Kidney, Epithelial Cells, Cell Line (PMID 30266311)

Compound: delphinidin (MeSH C017185)
